mmd2a (ZFIN:ZDB-GENE-081104-52)
GO-CAM causal activity model. Organism: Danio rerio.

Annotated activities:
- mmd2a acts causally upstream of or within heart morphogenesis [genetic interaction: PMID 22814753]